ITPRIPL1
Type: protein
Organism: Homo sapiens
Identifier: Q6GPH6
Protein name: Inositol 1,4,5-trisphosphate receptor-interacting protein-like 1

Curated causal relations that act on it:
1. PLCG1 (1-phosphatidylinositol 4,5-bisphosphate phosphodiesterase gamma-1) up-regulates ITPRIPL1 (indirect).
  Evidence (PMID 21368195; Homo sapiens, neuron): Recruitment of g protein also can activate phospholipase c (plc) that in turn increases inositol triphosphate (ip3) levels and induces ca2+ release from internal stores